Type: peptide

Targets:
1. OT receptor [OXTR] (agonist, full agonist; pKi 6.7; human; PMID 15084136)
2. V1A receptor [AVPR1A] (agonist, full agonist; pKi 7.4; human; PMID 15084136)
3. V1B receptor [AVPR1B] (agonist, full agonist; pKi 9.3; human; PMID 15084136)
4. V2 receptor [AVPR2] (agonist, full agonist; pKi 6.6; human; PMID 15084136)

Ligand: d[Leu4]AVP